SEED subsystem: Glycolate, glyoxylate interconversions

Functional roles, each with the reactions it catalyses.

Malate synthase G (EC 2.3.3.9)
  rxn00330: CoA + H+ + L-Malate <=> H2O + Acetyl-CoA + Glyoxalate
Glyoxylate reductase (EC 1.1.1.26)
  rxn00324: NADPH + Glyoxalate + H+ => NADP + Glycolate
  rxn00512: NADH + Glyoxalate + H+ => NAD + Glycolate
Hydroxypyruvate reductase (EC 1.1.1.81)
  rxn00324: NADPH + Glyoxalate + H+ => NADP + Glycolate
  rxn00512: NADH + Glyoxalate + H+ => NAD + Glycolate
  rxn01011: NAD + Glycerate <=> NADH + H+ + Hydroxypyruvate
  rxn01013: NADP + Glycerate <=> NADPH + H+ + Hydroxypyruvate
Glycolate dehydrogenase (EC 1.1.99.14), subunit GlcD
  rxn00333: O2 + Glycolate => H2O2 + Glyoxalate
  rxn08655: Glycolate + Ubiquinone-8 => Glyoxalate + Ubiquinol-8
  rxn08656: Glyoxalate + Menaquinol 8 => Glycolate + Menaquinone 8
  rxn08657: Glycolate + 2-Demethylmenaquinone 8 <=> Glyoxalate + 2-Demethylmenaquinol 8
Glycolate oxidase (EC 1.1.3.15)
  rxn00333: O2 + Glycolate => H2O2 + Glyoxalate
Glycolate permease
  rxn05470: H+ [outside] + Glycolate [outside] <=> H+ [inside] + Glycolate [inside]
Glycolate dehydrogenase (EC 1.1.99.14), FAD-binding subunit GlcE
  rxn08655: Glycolate + Ubiquinone-8 => Glyoxalate + Ubiquinol-8
  rxn08656: Glyoxalate + Menaquinol 8 => Glycolate + Menaquinone 8
  rxn08657: Glycolate + 2-Demethylmenaquinone 8 <=> Glyoxalate + 2-Demethylmenaquinol 8
Glycolate dehydrogenase (EC 1.1.99.14), iron-sulfur subunit GlcF
  rxn08655: Glycolate + Ubiquinone-8 => Glyoxalate + Ubiquinol-8
  rxn08656: Glyoxalate + Menaquinol 8 => Glycolate + Menaquinone 8
  rxn08657: Glycolate + 2-Demethylmenaquinone 8 <=> Glyoxalate + 2-Demethylmenaquinol 8
Glycolaldehyde dehydrogenase (EC 1.2.1.21)
  rxn00979: H2O + NAD + Glycolaldehyde => NADH + 2 H+ + Glycolate
Phosphoglycolate phosphatase (EC 3.1.3.18)
  rxn00980: H2O + 2-Phosphoglycolate => Phosphate + Glycolate
Aldehyde dehydrogenase A (EC 1.2.1.22)
  rxn01053: H2O + NAD + L-Lactaldehyde => NADH + 2 H+ + L-Lactate

Class: Carbohydrates > Central carbohydrate metabolism